Network: Escherichia NleF to COPI vesicle formation
KEGG network element N01294, Homo sapiens
Type: Pathogen

## Definition
NleF -| TMED10

## Steps
1. NleF (nleF) inhibits TMED10.

## Perturbants
  K23658 (NleF)  nleF; T3SS secreted effector NleF

## Genes
  TMED10; transmembrane p24 trafficking protein 10 (GeneID 10972)

## Network maps
  Pathogenic Escherichia coli (nt06180)

## Pathways
  Pathogenic Escherichia coli infection (hsa05130)

## Diseases
  Enterohemorrhagic Escherichia coli (EHEC) infection (H00277)
  Enteropathogenic Escherichia coli (EPEC) infection (H00278)

## References
  Olsen RL et al. The enterohemorrhagic Escherichia coli effector protein NleF binds mammalian Tmp21. Vet Microbiol 164:164-70 (2013) doi:10.1016/j.vetmic.2013.01.028
